Reaction: PMF (MNXM01) [side 1] + sn-glycerol 3-phosphate (MNXM66) [side 1] = PMF (MNXM01) [side 2] + sn-glycerol 3-phosphate (MNXM66) [side 2]
Mass and charge balanced. Transport between compartments.
Compounds:
- PMF (MNXM01; mnx:PMF), H, charge 1, SMILES [H+]
- sn-glycerol 3-phosphate (MNXM66; chebi:57597), C3H7O6P, charge -2, SMILES O=P([O-])([O-])OC[C@H](O)CO

The same reaction in each source database:
- BiGG: Glycerol 3-phosphate [cytosol] + H+ [cytosol] = Glycerol 3-phosphate [extracellular] + H+ [extracellular]
- ModelSEED: H+ [outside] + Glycerol-3-phosphate [outside] = H+ [inside] + Glycerol-3-phosphate [inside]
- VMH: h [extracellular] + Glycerol 3-phosphate [extracellular] => h [cytosol] + Glycerol 3-phosphate [cytosol]
- VMH: h [periplasm] + Glycerol 3-phosphate [periplasm] => h [cytosol] + Glycerol 3-phosphate [cytosol]

Names: Glycerol 3 phosphate transport in via proton symport; TRANS-RXNBWI-115531.ce; glycerol-3-phosphate transport in via proton symport

Source identifiers: BiGG GLY3Pt2, ModelSEED rxn05578, VMH GLYC3Pt, VMH GLYC3Pti, VMH GLYC3Ptipp, VMH GLYC3Ptpp
MetaNetX MNXR100309
